TOP3B: pathway-derived functional interactions
Reactome functional interaction network. Organism: Homo sapiens.

- TOP3B is acted on by [expression control] CTCF, RAD21, SIRT6, SMC3, TRIM28, XRCC4.